Text mining of the figure suggests these Homo sapiens genes: TRB, JAK2, IL2, PDCD1, TRA, PTPN11, JAK3, TRG, JAK1, STAT5A, TYK2, STAT5B, IL2RA, TRD

Caption: PD-1 signaling leads to dephosphorylation of molecules in the T cell activation cascade previously phosphorylated in response to TCR ligation. In this issue of the JCI, Franceschini et al. show that PD-1 signaling leads to inhibition of IL-2 signals in Tregs (). (i) IL-2 signaling via the IL-2 receptor (IL-2R) induces STAT-5 phosphorylation (pSTAT-5). (ii) Dimerization and nuclear translocation of phosphorylated STAT-5 leads to increased proliferation of Tregs but also to PD-1 upregulation. (iii) Increased surface PD-1 expression inhibits STAT-5 phosphorylation (), possibly via SHP2. ITSM, immunoreceptor tyrosine-based switch motif.
Paper: PD-1 tempers Tregs in chronic HCV infection. Henry Radziewicz, et al. J Clin Invest. 2009 Mar 2;119(3):450-453. PMC2648682, F1
Pathway figure: PD-1 tempers Tregs in chronic HCV infection
